citrulline biosynthesis

Organism: Saccharomyces cerevisiae S288C
Source: YeastPathways SGD 22.5

Steps:
1. 2 ATP + L-glutamine + hydrogencarbonate + H2O => L-glutamate + carbamoyl phosphate + 2 ADP + phosphate + 2 H+ (EC 6.3.5.5; CARBPSYN-RXN)
   enzyme: carbamoyl-phosphate synthetase, gene not recorded (protein CPX-579); evidence: PMID 8626695
   enzyme: carbamoyl phosphate synthase, encoded by URA2 (YJL130C); inhibited by UTP (allosteric); evidence: experimental, PMID 9489999
2. L-ornithine + carbamoyl phosphate => H+ + L-citrulline + phosphate (EC 2.1.3.3; ORNCARBAMTRANSFER-RXN)
   enzyme: ornithine carbamoyltransferase, gene not recorded

Genes (4): URA2, ARG3, CPA1, CPA2

Identifier: CITRUL-BIO2-PWY
Pathway class: Pathways
Linked pathways: L-citrulline -> L-arginine biosynthesis II (acetyl cycle)
References: PMID 8626695, 22419079, 205532, 2945985

Summary:
In S. cerevisiae, citrulline is a metabolic intermediate in the latter, cytosolic half of the arginine biosynthesis pathway. Citrulline production requires two intermediates: ornithine, the product of the first five steps of arginine biosynthesis in the mitochondrion, and carbamoyl phosphate, which is synthesized in the cytosol from ATP, CO2, and the amide group of glutamine via carbamoyl phosphate synthetase (Cpa1p/Cpa2p). After ornithine is transported from the mitochondrion to the cytosol by Ort1p, ornithine carbamoyltransferase (Arg3p) catalyzes the transfer of the carbamoyl group from carbamoyl phosphate to the -amino group of ornithine to form citrulline.

References: [PMID 22419079][PMID 205532][PMID 2945985]
